tacr3a (ZFIN:ZDB-GENE-090312-106)
Organism: Danio rerio
Type: Gene Ontology causal activity model

Annotated activities:
- tacr3a has tachykinin receptor activity [PMID 22689988]